Complex: CMG helicase complex
Organism: Mus musculus
Complex Portal accession: CPX-4541
Also called: Cdc45-MCM-GINS complex; Cdc45/Mcm2-7/GINS complex

DNA helicase that unwinds or rearranges duplex DNA during replication, recombination and repair. Surrounds the leading strand during DNA replication and recruits the DNA polymerase epsilon complex (CPX-2109) for leading-strand synthesis. CDC45 adds the GINS complex (CPX-4502) onto each MCM complex (CPX-2941) to form two active CMG helicases that surround each strand of parental DNA. CMG then translocates along single-strand DNA in the 3-prime to 5-prime direction for bidirectional replication.The complex unwinds duplex regions up to 500 bp.

Properties: The complex has a 20 A diameter opening at the bottom N-terminal domain (NTD) ring of the the MCM2-7 core forms a two-tiered ring structure, where the leading strand exits the MCM2-7 axial channel. The axial channel in the NTD ring is partially obstructed by two protruding loops that connect the first two beta-strands of the OB sub-domains (IPR033762) in MCM4 and MCM7 which are positioned directly below the ssDNA pore of the C-terminal domain (CTD)-the MCM2-7 complex ring where DNA enters. The CTD motor ring appears to tilt up and down relative to a rigid NTD ring-CDC45-GINS platform

Gene Ontology: helicase activity (GO:0004386); nucleus (GO:0005634); single-stranded DNA binding (GO:0003697); CMG complex (GO:0071162); ATPase activity (GO:0016887); DNA replication (GO:0006260)

Components:
1. the complex MCM complex (CPX-2941)
2. the complex GINS complex (CPX-4502)
3. Cdc45 (Cell division control protein 45 homolog, UniProt Q9Z1X9)

All protein subunits: Cdc45, Gins1, Gins2, Gins3, Gins4, Mcm2, Mcm3, Mcm4, Mcm5, Mcm6, Mcm7
EC: 3.6.4.12
Evidence: biological system reconstruction evidence based on inference from background scientific knowledge used in manual assertion (ECO:0005547)
References: PMID 22474384, PMID 16798881, PMID 29651420